VN1R3 (Homo sapiens): relations recorded in Comparative Toxicogenomics Database
Gene-to-gene relations here were derived automatically, often by joining two papers through a shared chemical. They need not mean that one gene acts on the other.

VN1R3 is affected by (+)-catechin [PMID 24763279]; CGP 52608 [PMID 28238834]; Resveratrol [PMID 23557933]; disodium selenite [PMID 18175754].
VN1R3 is in a complex with RORA.